Pathway figure: Association of the activity of metagene 19 with two distinct image phenotypes
Paper: Non–Small Cell Lung Cancer Radiogenomics Map Identifies Relationships between Molecular and Imaging Phenotypes with Prognostic Implications. Mu Zhou, et al. Radiology.  January 2018;286(1):307-315. PMC5749594, F3a
Possible Homo sapiens genes, matched automatically to the figure's text: LRIG1, EGF, KRAS, EGFR

Caption: Association of the activity of metagene 19 with two distinct image phenotypes. (a) Low activity of metagene 19 is associated with low activity of LRIG1 (green arrow), and high activity of the EGF–EGF receptor (EGFR; red arrow) pathway results in cell proliferation through activating KRAS and PIK3CA. (b) High activity of metagene 19 results in high activity of LRIG1 (red arrow) with inhibition of the EGF–EGF receptor pathway (green arrow), but results in higher occurrence of EGF receptor mutations, which severs the link between LRIG1 and EGF receptor.
